A lipid-related gene of Mus musculus (LIPID MAPS Proteome Database).

Similarity: Belongs to the cytochrome P450 family.
GO function: heme binding (IEA); iron ion binding (IEA); oxidoreductase activity, acting on paired donors, with incorporation or reduction of molecular oxygen, reduced flavin or flavoprotein as one donor, and incorporation of one atom of oxygen (IEA)
Domains: Cytochrome P450; Cytochrome P450, conserved site; Cytochrome P450, E-class, group I; Cytochrome P450, E-class, group I, CYP2A-like

Together, these records describe Cyp2c44, cytochrome P450, family 2, subfamily c, polypeptide 44 (Mus musculus).